2-Naphthylamine
Oryctolagus cuniculus, Comparative Toxicogenomics Database, MeSH D015081

Interactions in context:
- ENPEP protein results in increased metabolism of 2-Naphthylamine analog (PMID 11732752)
- LNPEP protein results in increased metabolism of 2-Naphthylamine analog (PMID 11732752)
- RNPEP protein results in increased metabolism of 2-Naphthylamine analog (PMID 11732752)
